Pathway figure: A schematic representation of the set1Δ-induced cellular response that leads to the transcriptional activation of repair genes
Paper: The set1Δ mutation unveils a novel signaling pathway relayed by the Rad53-dependent hyperphosphorylation of replication protein A that leads to transcriptional activation of repair genes. Vera Schramke, et al. Genes Dev. 2001 Jul 15;15(14):1845-1858. PMC312739, F7

Caption: A schematic representation of the set1Δ-induced cellular response that leads to the transcriptional activation of repair genes. We propose that phosphorylation of Rfa2p can result either from (1) the activation of Rad53p (Rad53*) in response to a set1Δ-induced chromatin damage, or (2) from the deregulation of a phosphorylation pathway controlled by Set1p. Both models are not exclusive. The set1Δ cellular response is shown in parallel with the DNA damage response. N-Pi and C-Pi indicated phosphorylation in the amino and carboxyl terminus of Rfa2p, respectively.
